MIBiG BGC0000815: loline, N-acetylnorloline, N-formylloline

Organism: Epichloe uncinata (NCBI taxon 5050)
Biosynthetic class: other ('Alkaloid')
Locus: AY723749.1
Annotation: completeness unknown, quality questionable.

Compounds
- loline: C8H14N2O, 154.1106 Da; SMILES CNC1[C@H]2CN3C1[C@@H](O2)CC3; database ids npatlas:NPA05369, pubchem:716098
- N-acetylnorloline: C9H14N2O2, 182.1055 Da; SMILES CC(NC1[C@H]2CN3C1[C@@H](O2)CC3)=O
- N-formylloline: C9H14N2O2, 182.1055 Da; SMILES [H]C(N(C)C1[C@H]2CN3C1[C@@H](O2)CC3)=O

Genes, in cluster order
- lolF (AAV68702.1): LolF-1. predicted role: biosynthetic, additional; domains Pyr_redox_2
- lolC (AAV68703.1): LolC-1. predicted role: biosynthetic, additional; domain order Aminotran_1_2
- lolD (AAV68704.1): LolD-1. predicted role: biosynthetic, additional; domains Orn_Arg_deC_N, Orn_DAP_Arg_deC
- lolO (AAV68705.1): LolO-1. predicted role: biosynthetic, additional; domains 2OG-FeII_Oxy
- lolA (AAV68706.1): LolA-1
- lolU (AAV68707.1): LolU-1
- lolP (AAV68708.1): LolP-1. predicted role: biosynthetic, additional; domains p450
- lolT (AAV68709.1): LolT-1. predicted role: biosynthetic, additional; domain order Aminotran_5
- lolE (AAV68710.1): LolE-1. predicted role: biosynthetic, additional; domains PhyH

References: PMID 12135580, PMID 15654104, PMID 18655839